A KEGG ortholog group

Functional classification
  KEGG Orthology (KO) > Brite Hierarchies > Protein families: metabolism > Peptidases and inhibitors
  KEGG Orthology (KO) > Brite Hierarchies > Protein families: genetic information processing > Ubiquitin system
  Enzymes > 3. Hydrolases > 3.4  Acting on peptide bonds (peptidases) > 3.4.19  Omega peptidases > 3.4.19.12  ubiquitinyl hydrolase 1
  Peptidases and inhibitors > Cysteine peptidases > Family C19: ubiquitin-specific protease family
  Ubiquitin system > Deubiquitinating enzyme (DUB) > Ubiquitin-specific proteases (UBPs) > UBP/USP

The ortholog described above: ubiquitin carboxyl-terminal hydrolase 16
KEGG ortholog K11874
Symbol: UBP16
EC: 3.4.19.12

Genes in model organisms
  Saccharomyces cerevisiae (budding yeast): UBP16

Cross-references
  GO: 0004843

References
  Kinner A and Kolling R. The yeast deubiquitinating enzyme Ubp16 is anchored to the outer mitochondrial membrane. FEBS Lett 549:135-40 (2003) PMID:12914939
